EC 3.4.23.22: endothiapepsin

Reaction catalysed:
- Hydrolysis of proteins with specificity similar to that of pepsin A, prefers hydrophobic residues at P1 and P1', but does not cleave 14-Ala-|-Leu-15 in the B chain of insulin or Z-Glu-Tyr. Clots milk
Other names: Endothia aspartic proteinase
Comments:
- From the ascomycete Endothia parasitica.
- Belongs to peptidase family A1.
- Formerly EC 3.4.4.17, EC 3.4.23.6 and EC 3.4.23.10.
Class: Hydrolases (EC 3.-.-.-) > Acting on peptide bonds (peptidases) (EC 3.4.-.-) > Aspartic endopeptidases (EC 3.4.23.-)

Swiss-Prot proteins (1 in 1 organisms):
- Cryphonectria parasitica (Chestnut blight fungus) (Endothia parasitica): EAPA (P11838)
